Compound: Citalopram propionic acid
KEGG compound C16610

Properties:
- Formula: C18H14FNO3
- Exact mass: 311.0958
- Mol weight: 311.31

Reactions:
- Citalopram aldehyde + H2O + Oxygen <=> Citalopram propionic acid + Hydrogen peroxide (R08349, EC 1.2.3.1)

Pathways:
- Drug metabolism - cytochrome P450 (map00982)

Cross-references:
- PubChem: 51090936
- ChEBI: 80605
- J-GLOBAL: J676.479G
